pyruvate fermentation to acetate II (PWY-5482)

Organism: Pseudomonas aeruginosa PAO1
Source: PAMDB

Proteins:
dihydrolipoamide dehydrogenase 3 LPD-3 (lpd3, PA4829); Dihydrolipoyllysine-residue acetyltransferase component of pyruvate dehydrogenase complex (aceF, PA5016); Acetate kinase (ackA, PA0836); probable pyruvate dehydrogenase E1 component, beta chain (PA3416); probable pyruvate dehydrogenase E1 component, alpha subunit (PA3417)

Metabolites:
ATP; ADP; NADH; NAD+; phosphate; coenzyme A; Carbon dioxide; acetate; acetyl-CoA; pyruvate; acetyl phosphate